Organism: Homo sapiens

Regulation collected from pathway and interaction resources:
- Signalling regulators without a cited paper, each acts on [this gene product]: ATM [SPIKE]
- AR (Androgen receptor) regulates transcription of [this gene product] [HTRIdb; PMID 20610535]
- Binding partners, no direction known: EFHC2 [HuRI, IntAct; PMID 25416956, 32296183]

Intercellular roles and location: intracellular, transmembrane

Target: NCDN
Identifier: Q9UBB6
Protein name: Neurochondrin